MNXR193223: reaction in the MetaNetX namespace

Reaction: MoO3-molybdopterin cofactor + a reduced one electron carrier + AMP = adenylyl-molybdopterin + molybdate + Acceptor
Not balanced or not checked.
Compounds:
- MoO3-molybdopterin cofactor (MNXM1105095; metacycM:CPD-15870), C10H10MoN5O9PS2, charge -3, SMILES NC1=NC2=C(N[C@H]3C4=C(S[Mo](=O)(=O)([O-])S4)[C@@H](COP(=O)([O-])[O-])O[C@H]3N2)C(=O)N1
- a reduced one electron carrier (MNXM1134311; metacycM:Donor-H1), H4*, charge 0, SMILES [H][*]([H])([H])[H]
- AMP (MNXM728294; chebi:456215), C10H12N5O7P, charge -2, SMILES NC1=NC=NC2=C1N=CN2[C@@H]1O[C@H](COP(=O)([O-])[O-])[C@@H](O)[C@H]1O
- adenylyl-molybdopterin (MNXM1369016; chebi:62727), C20H23N10O12P2S2, charge -3, SMILES NC1=NC2=C(N[C@H]3C(S)=C([S-])[C@@H](COP(=O)([O-])OP(=O)([O-])OC[C@H]4O[C@@H](N5C=NC6=C5N=CN=C6N)[C@H](O)[C@@H]4O)O[C@H]3N2)C(=O)N1
- molybdate (MNXM726092; chebi:36264), MoO4, charge -2, SMILES O=[Mo](=O)([O-])[O-]
- Acceptor (MNXM8975; keggC:C00028)

The same reaction in each source database:
- MetaCyc RXN-21563: molybdate + molybdopterin adenine dinucleotide + an oxidized electron carrier => MoO3-molybdopterin cofactor + a reduced one electron carrier + AMP
